EC 3.1.4.59: cyclic-di-AMP phosphodiesterase (BRENDA)

Witte, C.E.; Whiteley, A.T.; Burke, T.P.; Sauer, J.D.; Portnoy, D.A.; Woodward, J.J. Cyclic di-AMP is critical for Listeria monocytogenes growth, cell wall homeostasis, and establishment of infection (2013), mBio, 4, e00282-13.
Organisms: Listeria monocytogenes, Listeria monocytogenes ATCC BAA-679
Protein: lmo0052 (Q8YAR3) [Listeria monocytogenes, Listeria monocytogenes ATCC BAA-679]
Substrates and products: cyclic di-3',5'-adenylate + H2O -> 5'-O-phosphonoadenylyl-(3'->5')-adenosine [Listeria monocytogenes, Listeria monocytogenes ATCC BAA-679]
Function: physiological function (overexpression of PdeA leads to marked decreases in growth rates, both in vitro and in infected macrophages. Deletion of pdeA affects bacterial response to acid stress and leads to increased expression of resuscitation-promoting factors. Mutants with altered levels of c-di-AMP have different susceptibilities to peptidoglycan-targeting antibiotics) [Listeria monocytogenes]
Localisation: membrane (transmembrane protein) [Listeria monocytogenes]
Names used: Lmo0052 [Listeria monocytogenes]; PdeA [Listeria monocytogenes]

Gundlach, J.; Mehne, F.M.; Herzberg, C.; Kampf, J.; Valerius, O.; Kaever, V.; Stuelke, J. An essential poison: synthesis and degradation of cyclic di-AMP in Bacillus subtilis (2015), J. Bacteriol., 197, 3265-3274.
Organisms: Bacillus subtilis, Bacillus subtilis 168
Protein: gdpP (P37484), pgpH (P46344) [Bacillus subtilis, Bacillus subtilis 168]
Function: physiological function (both phosphodiesterases, GdpP and PgpH, contribute to the degradation of cyclic di-AMP. Accumulation of cyclic di-AMP in a GdpP PgpH double mutant is toxic for the cells, and the cells respond to this accumulation by inactivation of the diadenylate cyclase CdaA) [Bacillus subtilis]; physiological function (both phosphodiesterases, GdpP and PgpH, contribute to the degradation of cyclic di-AMP. Accumulation of cyclic di-AMP in a GdpP PgpH double mutant is toxic for the cells, and the cells respond to accumulation by inactivation of the diadenylate cyclase CdaA) [Bacillus subtilis]
Names used: gdpP [Bacillus subtilis]; PgpH [Bacillus subtilis]

Griffiths, J.; ONeill, A. Loss of function of the GdpP protein leads to joint beta-lactam/ glycopeptide tolerance in Staphylococcus aureus (2012), Antimicrob. Agents Chemother., 56, 579-581 .
Organisms: Staphylococcus aureus, Staphylococcus aureus NCTC 8325
Protein: SAOUHSC_00015 (Q2G2T6) [Staphylococcus aureus, Staphylococcus aureus NCTC 8325]
Function: physiological function (inactivation of GdpP confers tolerance to inhibitors of peptidoglycan biosynthesis) [Staphylococcus aureus]
Variants: G266D (natural mutation identified in a strain displaying tolerance to inhibitors of peptidoglycan biosynthesis) [Staphylococcus aureus]; T260K (natural mutation identified in a strain displaying tolerance to inhibitors of peptidoglycan biosynthesis) [Staphylococcus aureus]
Names used: SAOUHSC_00015 (locus tag) [Staphylococcus aureus]

Smith, W.M.; Pham, T.H.; Lei, L.; Dou, J.; Soomro, A.H.; Beatson, S.A.; Dykes, G.A.; Turner, M.S. Heat resistance and salt hypersensitivity in Lactococcus lactis due to spontaneous mutation of llmg_1816 (gdpP) induced by high-temperature growth (2012), Appl. Environ. Microbiol., 78, 7753-7759 .
Organisms: Lactococcus cremoris, Lactococcus cremoris MG1363
Protein: llmg_1816 (A2RM60) [Lactococcus cremoris, Lactococcus cremoris MG1363]
Function: physiological function (mutations in GdpP result in stable heat resistance and in some cases salt-hypersensitive phenotypes. Mutants display improved growth in response to sublethal concentrations of penicillin G. High-temperature incubation of a wild-type industrial Lactococcus lactis strain also results in spontaneous mutation GdpP and heat-resistant and salt-hypersensitive phenotypes. Acidification of milk by the GdpP-altered strain is inhibited by lower salt concentrations than the parent strain) [Lactococcus cremoris]
Names used: llmg_1816 [Lactococcus cremoris]

Wang, F.; He, Q.; Su, K.; Wei, T.; Xu, S.; Gu, L. Structural and biochemical characterization of the catalytic domains of GdpP reveals a unified hydrolysis mechanism for the DHH/DHHA1 phosphodiesterase (2018), Biochem. J., 475, 191-205 .
Organisms: Staphylococcus aureus
Protein: A0A0U1MUE2
Substrates and products: cyclic di-3',5'-adenylate + H2O -> 5'-O-phosphonoadenylyl-(3'->5')-adenosine; enzyme does not hydrolyze product 5'-O-phosphonoadenylyl-(3'->5')-adenosine
Metals and ions: Mn2+ (CdpP-C exclusively utilizes Mn2+)
Inhibitors (-): 5'-O-phosphonoadenylyl-(3'->5')-adenosine (product inhibition, competitive)
KM: 0.0997 mM for cyclic di-3',5'-adenylate (pH 8.0, 37°C); 0.145 mM for cyclic di-3',5'-adenylate (pH 8.0, 37°C, presence of 0.02 mM 5'-O-phosphonoadenylyl-(3'->5')-adenosine)
pH optimum: 8.5
Crystal structure: crystal structure of the DHH/DHHA1 domain of GdpP, i.e. GdpP-C, and structures in complex with c-di-AMP, cyclic diguanosine monophosphate, and 5'-O-phosphonoadenylyl-(3'->5')-adenosine
Names used: CdnD

Ye, M.; Zhang, J.J.; Fang, X.; Lawlis, G.B.; Troxell, B.; Zhou, Y.; Gomelsky, M.; Lou, Y.; Yang, X.F. DhhP, a cyclic di-AMP phosphodiesterase of Borrelia burgdorferi, is essential for cell growth and virulence (2014), Infect. Immun., 82, 1840-1849 .
Organisms: Borreliella burgdorferi, Borreliella burgdorferi DSM 4680
Protein: BB_0619 (O51564) [Borreliella burgdorferi, Borreliella burgdorferi DSM 4680]
Substrates and products: cyclic di-3',5'-adenylate + H2O -> 5'-O-phosphonoadenylyl-(3'->5')-adenosine [Borreliella burgdorferi, Borreliella burgdorferi DSM 4680]
Metals and ions: Mg2+ (may substitute for Mn2+) [Borreliella burgdorferi]; Mn2+ (maximum activity is observed with Mn2+ as a cofactor) [Borreliella burgdorferi]
Inhibitors (-): Ca2+ [Borreliella burgdorferi]; Zn2+ [Borreliella burgdorferi]
Function: physiological function (DhhP is essential for Borrelia burgdorferi growth both in vitro and in the mammalian host. The conditional DhhP mutant has a dramatic increase in intracellular c-di-AMP level in comparison to the isogenic wild-type strain. Elevated cellular c-di-AMP in Borrelia burgdorferi does not result in an increased resistance to beta-lactamase antibiotics. The DhhP mutant is defective in induction of the sigmaS factor, RpoS, and the RpoS-dependent outer membrane virulence factor OspC) [Borreliella burgdorferi]
Subunits: PdeA is a DHH-DHHA1 domain protein [Borreliella burgdorferi]
pH optimum: 8.5 [Borreliella burgdorferi]
Names used: BB0619 [Borreliella burgdorferi]; Dhhp [Borreliella burgdorferi]

Tang, Q.; Luo, Y.; Zheng, C.; Yin, K.; Ali, M.; Li, X.; He, J. Functional analysis of a c-di-AMP-specific phosphodiesterase MsPDE from Mycobacterium smegmatis (2015), Int. J. Biol. Sci., 11, 813-824 .
Organisms: Mycolicibacterium smegmatis, Mycolicibacterium smegmatis ATCC 700084
Protein: MSMEG_2630 (A0QVM9) (protein contains a DHH-DHHAI domain) [Mycolicibacterium smegmatis, Mycolicibacterium smegmatis ATCC 700084]
Natural substrates and products: cyclic di-3',5'-adenylate + H2O -> 5'-O-phosphonoadenylyl-(3'->5')-adenosine [Mycolicibacterium smegmatis, Mycolicibacterium smegmatis ATCC 700084]
Substrates and products: cyclic di-3',5'-guanylate + H2O -> 5'-phosphoguanylyl-(3'->5')guanosine [Mycolicibacterium smegmatis, Mycolicibacterium smegmatis ATCC 700084]; Pde is capable of converting c-di-AMP to pApA, i.e. 5'-O-phosphonoadenylyl-(3'->5')-adenosine and AMP, and hydrolyzing pApA to AMP [Mycolicibacterium smegmatis, Mycolicibacterium smegmatis ATCC 700084]
Metals and ions: Co2+ (Pde is strictly dependent on Co2+, Mn2+, Mg2+ or Fe2+, with maximum activity with Mn2+ as a cofactor) [Mycolicibacterium smegmatis]; Fe2+ (Pde is strictly dependent on Co2+, Mn2+, Mg2+ or Fe2+, with maximum activity with Mn2+ as a cofactor) [Mycolicibacterium smegmatis]; Mg2+ (Pde is strictly dependent on Co2+, Mn2+, Mg2+ or Fe2+, with maximum activity with Mn2+ as a cofactor) [Mycolicibacterium smegmatis]; Mn2+ (Pde is strictly dependent on Co2+, Mn2+, Mg2+ or Fe2+, with maximum activity with Mn2+ as a cofactor) [Mycolicibacterium smegmatis]
KM: 0.0068 mM for cyclic di-3',5'-adenylate (pH 7.8, 37°C) [Mycolicibacterium smegmatis]; 0.0809 mM for cyclic di-3',5'-guanylate (pH 7.8, 37°C) [Mycolicibacterium smegmatis]
kcat: 0.03 s-1 for cyclic di-3',5'-guanylate (pH 7.8, 37°C) [Mycolicibacterium smegmatis]; 0.52 s-1 for cyclic di-3',5'-adenylate (pH 7.8, 37°C) [Mycolicibacterium smegmatis]
Function: physiological function (deficiency of Pde significantly enhances intracellular C12-C20 fatty acid accumulation. Superfluous c-di-AMP in Mycobacterium smegmatis may lead to abnormal colonial morphology) [Mycolicibacterium smegmatis]
Variants: D134a/H135A/H136A (mutation in DHH domain, complete loss of catalytic activity) [Mycolicibacterium smegmatis]; G313A/G314A/G315A/H316A (mutation in DHHA1 domain, mutasnt displays residual activity) [Mycolicibacterium smegmatis]
pH optimum: 7.5 [Mycolicibacterium smegmatis]
Temperature optimum: 37 °C (assay at) [Mycolicibacterium smegmatis]; 37-50 °C [Mycolicibacterium smegmatis]
Names used: MSMEG_2630 [Mycolicibacterium smegmatis]; PDE [Mycolicibacterium smegmatis]

Ba, X.; Kalmar, L.; Hadjirin, N.F.; Kerschner, H.; Apfalter, P.; Morgan, F.J.; Paterson, G.K.; Girvan, S.L.; Zhou, R.; Harrison, E.M.; Holmes, M.A. Truncation of GdpP mediates beta-lactam resistance in clinical isolates of Staphylococcus aureus (2019), J. Antimicrob. Chemother., 74, 1182-1191 .
Organisms: Staphylococcus aureus
Application: medicine (a truncation in the cyclic diadenosine monophosphate phosphodiesterase enzyme, GdpP, is identified in 7 of the 10 Austrian isolates and 10 of the 11 UK clinical isolates of beta-lactam resistant Staphylococcus aureus. Complementation of four representative isolates with an intact copy of the GdpP gene restored susceptibility to penicillins and abolished the growth defects caused by the truncation)

Bai, Y.; Yang, J.; Eisele, L.E.; Underwood, A.J.; Koestler, B.J.; Waters, C.M.; Metzger, D.W.; Bai, G. Two DHH subfamily 1 proteins in Streptococcus pneumoniae possess cyclic di-AMP phosphodiesterase activity and affect bacterial growth and virulence (2013), J. Bacteriol., 195, 5123-5132 .
Organisms: Streptococcus pneumoniae D39
Protein: A0A0H2ZNP2, SPD_2032 (A0A0H2ZQZ4)
Substrates and products: 5'-O-phosphonoadenylyl-(3'->5')-adenosine + H2O -> 2 AMP; cyclic di-3',5'-adenylate + H2O -> 5'-O-phosphonoadenylyl-(3'->5')-adenosine; Pde2 directly hydrolyzes c-di-AMP into AMP. Additionally, Pde2 degrades 5'-O-phosphonoadenylyl-(3'->5')-adenosine into AMP. Pde2 prefers substrate 5'-O-phosphonoadenylyl-(3'->5')-adenosine
Metals and ions: Mn2+ (required)
KM: 0.0167 mM for 5'-O-phosphonoadenylyl-(3'->5')-adenosine (pH 7.5, 37°C); 0.0364 mM for 5'-O-phosphonoadenylyl-(3'->5')-adenosine (pH 7.5, 37°C)
Function: physiological function (deletion of either isoform Pde1 or Pde2 results in a moderate increase of the c-di-AMP levels compared with the parental strain. Deletion of both genes results in an up to 4fold increase in c-di-AMP levels compared to that of the parental strain. Both Pde1 and Pde2 play a role in pneumococcal growth. Deletion of either isoform Pde1 or Pde2 reduces the growth rate slightly, and the double mutant synergizes the reduction)
Localisation: membrane (protein possesses two transmembrane helices)
Subunits: dimer (2 * 35000, calculated from sequence); protein possesses two transmembrane helices, a PAS domain, an atypical GGDEF domain, a DHH domain, and a DHHA1 domain
pH optimum: 8.5
Names used: PDE1; PDE2; SPD_1153; SPD_2032

Rao, F.; See, R.; Zhang, D.; Toh, D.; Ji, Q.; Liang, Z. YybT is a signaling protein that contains a cyclic dinucleotide phosphodiesterase domain and a GGDEF domain with ATPase activity (2010), J. Biol. Chem., 285, 473-482.
Organisms: Bacillus subtilis, Bacillus subtilis 168
Protein: gdpP (P37484) (protein is a DHHA1 domain protein, COG3387 family member) [Bacillus subtilis, Bacillus subtilis 168]
Substrates and products: cyclic di-3',5'-adenylate + H2O -> 5'-O-phosphonoadenylyl-(3'->5')-adenosine [Bacillus subtilis, Bacillus subtilis 168]; cyclic di-3',5'-guanylate + H2O -> 5'-phosphoguanylyl-(3'->5')guanosine [Bacillus subtilis, Bacillus subtilis 168]
Metals and ions: Co2+ (about 65% of the activity with Mn2+) [Bacillus subtilis]; Mg2+ (about 15% of the activity with Mn2+) [Bacillus subtilis]; Mn2+ (enzyme is strictly dependent on divalent cation, best cofactor is Mn2+) [Bacillus subtilis]; Ni2+ (about 55% of the activity with Mn2+) [Bacillus subtilis]
Inhibitors (-): guanosine pentaphosphate (ppGpp is a strong competitive inhibitor of the DHH/DHHA1 domain) [Bacillus subtilis]
Ki: 0.0359 mM for guanosine pentaphosphate (pH 8.3, temperature not specified in the publication) [Bacillus subtilis]
KM: 0.0013 mM for cyclic di-3',5'-adenylate (pH 8.3, temperature not specified in the publication) [Bacillus subtilis]; 0.349 mM for cyclic di-3',5'-guanylate (pH 8.3, temperature not specified in the publication) [Bacillus subtilis]
kcat: 0.23 s-1 for cyclic di-3',5'-guanylate (pH 8.3, temperature not specified in the publication) [Bacillus subtilis]; 0.55 s-1 for cyclic di-3',5'-adenylate (pH 8.3, temperature not specified in the publication) [Bacillus subtilis]
Function: physiological function (the DHH/DHHA1 domain hydrolyzes c-di-AMP and c-di-GMP to generate the linear dinucleotides 5'-pApA and 5'-pGpG. The atypical GGDEF domain of YybT exhibits ATPase activity. YybT participates in DNA damage and acid resistance) [Bacillus subtilis]
Variants: D420A (mutant exhibits residual activity against c-di-AMP, c-di-GMP, bis-p-nitrophenol phosphate, and thymidine monophosphate p-nitrophenol ester) [Bacillus subtilis]; D420A/D499A (mutation totally abolishes the catalytic activity) [Bacillus subtilis]
Names used: YybT [Bacillus subtilis]

Tan, E.; Rao, F.; Pasunooti, S.; Pham, T.H.; Soehano, I.; Turner, M.S.; Liew, C.W.; Lescar, J.; Pervushin, K.; Liang, Z.X. Solution structure of the PAS domain of a thermophilic YybT protein homolog reveals a potential ligand-binding site (2013), J. Biol. Chem., 288, 11949-11959 .
Organisms: Geobacillus thermodenitrificans, Geobacillus thermodenitrificans NG80-2
Protein: gdpP (A4ITV2) [Geobacillus thermodenitrificans, Geobacillus thermodenitrificans NG80-2]
Crystal structure: solution structure of the small Per-ARNT-Sim domain. The domain adopts the characteristic PAS fold composed of a five-stranded antiparallel beta-sheet and a few short alpha-helices [Geobacillus thermodenitrificans]

Corrigan, R.M.; Bowman, L.; Willis, A.R.; Kaever, V.; Gruendling, A. Cross-talk between two nucleotide-signaling pathways in Staphylococcus aureus (2015), J. Biol. Chem., 290, 5826-5839 .
Organisms: Staphylococcus aureus
Inhibitors (-): guanosine pentaphosphate (c-di-AMP phosphodiesterase GdpP is inhibited in a dose-dependent manner by ppGpp)
Ki: 0.1297 mM for guanosine pentaphosphate (pH 8.5, temperature not specified in the publication)
Function: physiological function (GdpP mutant bacteria contain extra-membranous material at the division sites and in the form of vesicles in the cytoplasm. Expression of superoxide dismutase SodM is 5fold downregulated in the mutant, while no significant differences in the susceptibility to H2O2 or in peroxide levels are observed)
Expression: GdpP is expressed constitutively throughout growth
Names used: gdpP

Bowman, L.; Zeden, M.S.; Schuster, C.F.; Kaever, V.; Gruendling, A. New insights into the cyclic di-adenosine monophosphate (c-di-AMP) degradation pathway and the requirement of the cyclic dinucleotide for acid stress resistance in Staphylococcus aureus (2016), J. Biol. Chem., 291, 26970-26986 .
Organisms: Staphylococcus aureus, Staphylococcus aureus USA300
Protein: A0A0H2XFX6 [Staphylococcus aureus, Staphylococcus aureus USA300]
Substrates and products: cyclic di-3',5'-adenylate + H2O -> 5'-O-phosphonoadenylyl-(3'->5')-adenosine [Staphylococcus aureus, Staphylococcus aureus USA300]; isoform Pde2 is capable of hydrolyzing c-di-AMP and Pde2 preferentially converts linear 5'-phosphonoadenylyl-adenosine (pApA) to AMP, reaction of EC 3.1.3.7. No substrate: ATP [Staphylococcus aureus, Staphylococcus aureus USA300]
Inhibitors (-): guanosine pentaphosphate [Staphylococcus aureus]
Function: physiological function (a Pde2 mutant strain displays a growth defect in the early growth phase. Mutation leads to an increase in cellular c-di-AMP and 5'-O-phosphonoadenylyl-(3'->5')-adenosine levels and increased resistance to oxacillin) [Staphylococcus aureus]
Localisation: cytoplasm [Staphylococcus aureus]
Names used: PDE2 [Staphylococcus aureus]

Witte, C.E.; Whiteley, A.T.; Burke, T.P.; Sauer, J.D.; Portnoy, D.A.; Woodward, J.J. Cyclic di-AMP is critical for Listeria monocytogenes growth, cell wall homeostasis, and establishment of infection (2013), mBio, 4, e00282 .
Organisms: Listeria monocytogenes, Listeria monocytogenes ATCC BAA-679
Protein: lmo0052 (Q8YAR3) [Listeria monocytogenes, Listeria monocytogenes ATCC BAA-679]
Substrates and products: cyclic di-3',5'-adenylate + H2O -> 5'-O-phosphonoadenylyl-(3'->5')-adenosine [Listeria monocytogenes, Listeria monocytogenes ATCC BAA-679]
Function: physiological function (overexpression of PdeA leads to marked decreases in growth rates, both in vitro and in infected macrophages. Deletion of pdeA affects bacterial response to acid stress and leads to increased expression of resuscitation-promoting factors. Mutants with altered levels of c-di-AMP have different susceptibilities to peptidoglycan-targeting antibiotics) [Listeria monocytogenes]
Localisation: membrane (transmembrane protein) [Listeria monocytogenes]
Names used: Lmo0052 [Listeria monocytogenes]; PdeA [Listeria monocytogenes]

Du, B.; Ji, W.; An, H.; Shi, Y.; Huang, Q.; Cheng, Y.; Fu, Q.; Wang, H.; Yan, Y.; Sun, J. Functional analysis of c-di-AMP phosphodiesterase, GdpP, in Streptococcus suis serotype 2 (2014), Microbiol. Res., 169, 749-758 .
Organisms: Streptococcus suis, Streptococcus suis serotype 2
Function: physiological function (disruption of gdpP increases intracellular c-di-AMP level and affects growth and increases biofilm formation. The GdpP mutant strain exhibits a significant decrease in hemolytic activity and adherence to and invasion of HEp-2 cells compared with the parental strain. Virulence genes cps2,sly, fpbs, mrp, ef and gdh display reduced expression in the gdpP mutant. In murine infection models, the GdpP mutant strain is attenuated, and impaired bacterial growth is observed in specific organs) [Streptococcus suis]
Names used: gdpP [Streptococcus suis]; SSU98_2160 [Streptococcus suis]

Luo, Y.; Helmann, J.D. A sigmaD-dependent antisense transcript modulates expression of the cyclic-di-AMP hydrolase GdpP in Bacillus subtilis (2012), Microbiology, 158, 2732-2741 .
Organisms: Bacillus subtilis, Bacillus subtilis 168
Protein: gdpP (P37484) [Bacillus subtilis, Bacillus subtilis 168]
Expression: expression of GdpP is regulated by a cis-acting antisense RNA in vivo. Transcription of this antisense RNA is initiated in the middle of the GdpP gene and is dependent on an alternative sigma factor, sigmaD. Changes in sigmaD activity can modulate GdpP protein levels by about2.5fold [Bacillus subtilis]

Cho, K.; Kang, S. Streptococcus pyogenes c-di-AMP phosphodiesterase, GdpP, influences SpeB processing and virulence (2013), PLoS ONE, 8, e69425 .
Organisms: Streptococcus pyogenes
Function: physiological function (deletion of the GdpP gene impairs the processing of cysteine protease SpeB, decreases sensitivity to the antibiotic ampicillin, and attenuates virulence in a murine model of subcutaneous infection)

Manikandan, K.; Sabareesh, V.; Singh, N.; Saigal, K.; Mechold, U.; Sinha, K. Two-step synthesis and hydrolysis of cyclic di-AMP in Mycobacterium tuberculosis (2014), PLoS ONE, 9, e86096 .
Organisms: Mycobacterium tuberculosis, Mycobacterium tuberculosis H37Rv
Protein: nrnA (P71615) (bifunctional oligoribonuclease and PAP phosphatase, cf. EC 3.1.3.7. Enzyme has a DHH/DHHA1 domain) [Mycobacterium tuberculosis, Mycobacterium tuberculosis H37Rv]
Substrates and products: cyclic di-3',5'-adenylate + H2O -> 5'-O-phosphonoadenylyl-(3'->5')-adenosine [Mycobacterium tuberculosis, Mycobacterium tuberculosis H37Rv]; enzyme has c-di-AMP specific phosphodiesterase activity. It hydrolyzes c-di-AMP to 5'-AMP in two steps. First, it linearizes c-di-AMP into pApA , reaction of EC 3.1.4.59, which is further hydrolyzed to 5'-AMP, reaction of EC 3.1.4.60 [Mycobacterium tuberculosis, Mycobacterium tuberculosis H37Rv]
Localisation: soluble [Mycobacterium tuberculosis]
Variants: D130A/H131A (mutant fails to hydrolyze c-di-AMP) [Mycobacterium tuberculosis]
Cloning: expression in Escherichia coli [Mycobacterium tuberculosis]
Names used: NrnA [Mycobacterium tuberculosis]; Rv2837c [Mycobacterium tuberculosis]

Corrigan, R.; Abbott, J.; Burhenne, H.; Kaever, V.; Gruendling, A. C-di-amp is a new second messenger in staphylococcus aureus with a role in controlling cell size and envelope stress (2011), PLoS Pathog., 7, e1002217 .
Organisms: Staphylococcus aureus, Staphylococcus aureus RN4220
Substrates and products: cyclic di-3',5'-adenylate + H2O -> 5'-O-phosphonoadenylyl-(3'->5')-adenosine [Staphylococcus aureus, Staphylococcus aureus RN4220]
Function: physiological function (mutations within the GdpP gene, allow both laboratory and clinical isolates of Staphylococcus aureus to grow without lipoteichoic acid. Intracellular c-di-AMP levels increase drastically in GdpP deletion strains and in an lipoteichoic acid-deficient suppressor strain. An increased amount of cross-linked peptidoglycan is observed in the GdpP mutant strain. GdpP mutant strains display a 13-22% reduction in the cell size due to increased c-di-AMP levels) [Staphylococcus aureus]
Names used: gdpP [Staphylococcus aureus]

Lu, Y.; Ning, H.; Kang, J.; Bai, G.; Zhou, L.; Kang, Y.; Wu, Z.; Tian, M.; Zhao, J.; Ma, Y.; Bai, Y. Cyclic-di-AMP phosphodiesterase elicits protective immune responses against Mycobacterium tuberculosis H37Ra infection in mice (2022), Front. Cell. Infect. Microbiol., 12, 871135.
Organisms: Mycobacterium tuberculosis, Mycobacterium tuberculosis ATCC 25618
Protein: nrnA (P71615) (cf. EC 3.1.3.7) [Mycobacterium tuberculosis, Mycobacterium tuberculosis ATCC 25618]
Function: drug target (CnpB interferes with host innate and adaptive immune responses and confers protection against Mycobacterium tuberculosis respiratory infection, which should be considered in vaccine development as well as a drug target) [Mycobacterium tuberculosis]; CnpB has strong immunogenicity and induces high levels of humoral response and lung mucosal immunity after Mycobacterium tuberculosis intranasally infection [Mycobacterium tuberculosis]
Localisation: cytoplasm [Mycobacterium tuberculosis]
Names used: CnpB [Mycobacterium tuberculosis]; Rv2837c [Mycobacterium tuberculosis]

Cabezas, A.; Costas, M.J.; Canales, J.; Pinto, R.M.; Rodrigues, J.R.; Ribeiro, J.M.; Cameselle, J.C. Enzyme characterization of pro-virulent SntA, a cell wall-anchored protein of Streptococcus suis, with phosphodiesterase activity on cyclic-di-AMP at a level suited to limit the innate immune system (2022), Front. Microbiol., 13, 843068.
Organisms: Streptococcus suis, Streptococcus suis CCUG 7984
Protein: sntA (Q8VUN9) (cf. EC 3.1.4.16) [Streptococcus suis, Streptococcus suis CCUG 7984]
Substrates and products: 2',3'-cAMP + H2O -> ? [Streptococcus suis, Streptococcus suis CCUG 7984]; 2',3'-cCMP + H2O -> ? [Streptococcus suis]; 2',3'-cGAMP + H2O -> ? [Streptococcus suis]; 2',3'-cGMP + H2O -> ? [Streptococcus suis]; 2',3'-cUMP + H2O -> ? [Streptococcus suis]; 3',3'-cGAMP + H2O -> ? [Streptococcus suis]; 3'-AMP + H2O -> ? [Streptococcus suis, Streptococcus suis CCUG 7984]; 3'-GMP + H2O -> ? [Streptococcus suis, Streptococcus suis CCUG 7984]; 3'-UMP + H2O -> ? [Streptococcus suis, Streptococcus suis CCUG 7984]; 4-NPhP + H2O -> ? [Streptococcus suis]; ADP + H2O -> ? [Streptococcus suis]; ADP-ribose + H2O -> ? [Streptococcus suis]; Ap3A + H2O -> ? [Streptococcus suis]; Ap4A + H2O -> ? [Streptococcus suis]; ATP + H2O -> ? [Streptococcus suis]; bis-4NPhP + H2O -> ? [Streptococcus suis]; c-di-AMP + H2O -> ? [Streptococcus suis]; c-di-GMP + H2O -> ? [Streptococcus suis]; cyclic di-3',5'-adenylate + H2O -> 5'-O-phosphonoadenylyl-(3'->5')-adenosine [Streptococcus suis, Streptococcus suis CCUG 7984]; PapA + H2O -> ? [Streptococcus suis]; pGpG + H2O -> ? [Streptococcus suis]
KM: 0.00077 mM for c-di-GMP (pH 7.5, 37°C) [Streptococcus suis]; 0.001 mM for 3',3'-cGAMP (pH 7.5, 37°C) [Streptococcus suis]; 0.00199 mM for pGpG (pH 7.5, 37°C) [Streptococcus suis]; 0.00262 mM for 3'-AMP (pH 7.5, 37°C) [Streptococcus suis]; 0.00266 mM for cyclic di-3',5'-adenylate (pH 7.5, 37°C) [Streptococcus suis]; 0.00286 mM for PapA (pH 7.5, 37°C) [Streptococcus suis]; 0.00397 mM for 2',3'-cAMP (pH 7.5, 37°C) [Streptococcus suis]; 0.00405 mM for 3'-GMP (pH 7.5, 37°C) [Streptococcus suis]; 0.0165 mM for 2',3'-cGMP (pH 7.5, 37°C) [Streptococcus suis]; 0.02042 mM for 3'-UMP (pH 7.5, 37°C) [Streptococcus suis]; 0.02051 mM for 2',3'-cGAMP (pH 7.5, 37°C) [Streptococcus suis]; 0.03675 mM for 2',3'-cCMP (pH 7.5, 37°C) [Streptococcus suis]; 0.04052 mM for Ap4A (pH 7.5, 37°C) [Streptococcus suis]; 0.06245 mM for Ap3A (pH 7.5, 37°C) [Streptococcus suis]; 0.0927 mM for ATP (pH 7.5, 37°C) [Streptococcus suis]; 0.1085 mM for ADP (pH 7.5, 37°C) [Streptococcus suis]; 0.15498 mM for ADP-ribose (pH 7.5, 37°C) [Streptococcus suis]; 0.20804 mM for 2',3'-cUMP (pH 7.5, 37°C) [Streptococcus suis]; 0.40657 mM for bis-4NPhP (pH 7.5, 37°C) [Streptococcus suis]; 2.68 mM for 4-NPhP (pH 7.5, 37°C) [Streptococcus suis]
kcat: 0.01 s-1 for 2',3'-cGAMP (pH 7.5, 37°C) [Streptococcus suis]; 0.06 s-1 for c-di-GMP (pH 7.5, 37°C) [Streptococcus suis]; 0.08 s-1 for ADP-ribose (pH 7.5, 37°C) [Streptococcus suis]; 0.17 s-1 for ADP (pH 7.5, 37°C) [Streptococcus suis]; 0.28 s-1 for 3',3'-cGAMP (pH 7.5, 37°C) [Streptococcus suis]; 0.29 s-1 for Ap4A (pH 7.5, 37°C) [Streptococcus suis]; 0.29 s-1 for Ap3A (pH 7.5, 37°C) [Streptococcus suis]; 0.76 s-1 for pGpG (pH 7.5, 37°C) [Streptococcus suis]; 0.85 s-1 for ATP (pH 7.5, 37°C) [Streptococcus suis]; 1.65 s-1 for cyclic di-3',5'-adenylate (pH 7.5, 37°C) [Streptococcus suis]; 4.98 s-1 for 4-NPhP (pH 7.5, 37°C) [Streptococcus suis]; 19.33 s-1 for PapA (pH 7.5, 37°C) [Streptococcus suis]; 273.66 s-1 for bis-4NPhP (pH 7.5, 37°C) [Streptococcus suis]; 290.51 s-1 for 2',3'-cAMP (pH 7.5, 37°C) [Streptococcus suis]; 318.3 s-1 for 2',3'-cGMP (pH 7.5, 37°C) [Streptococcus suis]; 323.76 s-1 for 3'-AMP (pH 7.5, 37°C) [Streptococcus suis]; 373.45 s-1 for 2',3'-cCMP (pH 7.5, 37°C) [Streptococcus suis]; 573.53 s-1 for 3'-UMP (pH 7.5, 37°C) [Streptococcus suis]; 666.55 s-1 for 3'-GMP (pH 7.5, 37°C) [Streptococcus suis]; 748.84 s-1 for 2',3'-cUMP (pH 7.5, 37°C) [Streptococcus suis]
kcat/KM: 0.53 mM-1 s-1 for ADP-ribose (pH 7.5, 37°C) [Streptococcus suis]; 0.618 mM-1 s-1 for 2',3'-cGAMP (pH 7.5, 37°C) [Streptococcus suis]; 1.57 mM-1 s-1 for ADP (pH 7.5, 37°C) [Streptococcus suis]; 1.86 mM-1 s-1 for 4-NPhP (pH 7.5, 37°C) [Streptococcus suis]; 6.63 mM-1 s-1 for Ap3A (pH 7.5, 37°C) [Streptococcus suis]; 7.09 mM-1 s-1 for Ap4A (pH 7.5, 37°C) [Streptococcus suis]; 80.7 mM-1 s-1 for c-di-GMP (pH 7.5, 37°C) [Streptococcus suis]; 91.3 mM-1 s-1 for ATP (pH 7.5, 37°C) [Streptococcus suis]; 282 mM-1 s-1 for 3',3'-cGAMP (pH 7.5, 37°C) [Streptococcus suis]; 383 mM-1 s-1 for pGpG (pH 7.5, 37°C) [Streptococcus suis]; 620 mM-1 s-1 for cyclic di-3',5'-adenylate (pH 7.5, 37°C) [Streptococcus suis]; 673 mM-1 s-1 for bis-4NPhP (pH 7.5, 37°C) [Streptococcus suis]; 3600 mM-1 s-1 for 2',3'-cUMP (pH 7.5, 37°C) [Streptococcus suis]; 6760 mM-1 s-1 for PapA (pH 7.5, 37°C) [Streptococcus suis]; 10200 mM-1 s-1 for 2',3'-cCMP (pH 7.5, 37°C) [Streptococcus suis]; 19300 mM-1 s-1 for 2',3'-cGMP (pH 7.5, 37°C) [Streptococcus suis]; 28100 mM-1 s-1 for 3'-UMP (pH 7.5, 37°C) [Streptococcus suis]; 73100 mM-1 s-1 for 2',3'-cAMP (pH 7.5, 37°C) [Streptococcus suis]; 123000 mM-1 s-1 for 3'-AMP (pH 7.5, 37°C) [Streptococcus suis]; 165000 mM-1 s-1 for 3'-GMP (pH 7.5, 37°C) [Streptococcus suis]
Cloning: expression in Escherichia coli [Streptococcus suis]
Names used: SntA [Streptococcus suis]

Shang, Y.; Guo, J.; Zhao, Y.; Chen, J.; Meng, Q.; Qu, D.; Zheng, J.; Yu, Z.; Wu, Y.; Deng, Q. Clemastine inhibits the biofilm and hemolytic of Staphylococcus aureus through the GdpP protein (2022), Microbiol. Spectr., 10, e0054121.
Organisms: Staphylococcus aureus, Staphylococcus aureus SA113
Inhibitors (-): Clemastine (the histamine receptor H1 (HRH1) antagonist might exert its inhibitory effects against the biofilm formation and hemolysis in Staphylococcus aureus through targeting GdpP protein) [Staphylococcus aureus]
Cloning: expression in Escherichia coli [Staphylococcus aureus]
Names used: GdpP protein [Staphylococcus aureus]

Gautam, S.; Mahapa, A.; Yeramala, L.; Gandhi, A.; Krishnan, S.; Kutti R., V.; Chatterji, D. Regulatory mechanisms of c-di-AMP synthase from Mycobacterium smegmatis revealed by a structure Function analysis (2023), Protein Sci., 32, e4568.
Organisms: Mycolicibacterium smegmatis, Mycolicibacterium smegmatis ATCC 700084
Function: physiological function (the contrasting activities of the enzymes diadenylate cyclase and phosphodiesterase determine the equilibrium levels of c-di-AMP) [Mycolicibacterium smegmatis]